MNXR206754: reaction in the MetaNetX namespace

Reaction: 18-carboxy-dinor-LTE4 (MNXM1560432) + 6 H(+) (MNXM1) + CoA (MNXM727276) = CoA-omega-COOH-dinor-LTE4 (MNXM736787) + H2O (WATER)
Mass and charge balanced.
Compounds:
- 18-carboxy-dinor-LTE4 (MNXM1560432; vmhM:CE6193), C21H29NO7S, charge -2, SMILES N[C@H](CS[C@H](/C=C/C=C/C=C/C/C=C\CCC(=O)[O-])[C@@H](O)CCCC(=O)[O-])C(=O)O
- H(+) (MNXM1; mnx:PROTON), H, charge 1, SMILES [H+]
- CoA (MNXM727276; chebi:57287), C21H32N7O16P3S, charge -4, SMILES CC(C)(COP(=O)([O-])OP(=O)([O-])OC[C@H]1O[C@@H](N2C=NC3=C2N=CN=C3N)[C@H](O)[C@@H]1OP(=O)([O-])[O-])[C@@H](O)C(=O)NCCC(=O)NCCS
- CoA-omega-COOH-dinor-LTE4 (MNXM736787; hmdb:HMDB0012914), C42H65N8O22P3S2, charge 0, SMILES CC(C)(COP(=O)(O)OP(=O)(O)OCC1OC(N2C=NC3=C2N=CN=C3N)C(O)C1OP(=O)(O)O)C(O)C(=O)NCCC(=O)NCCSC(=O)CCC=CCC=CC=CC=CC(SCC(N)C(=O)O)C(O)CCCC(=O)O
- H2O (WATER; mnx:WATER), H2O, charge 0, SMILES [H]O[H]

The same reaction in each source database:
- VMH RE3574X: Water + CoA-omega-COOH-dinor-LTE4 => h + Coenzyme A + 18-carboxy-dinor-LTE4
